Pathway: Amino-acid degradation
Organism: Salmonella houtenae

Class: Amino-acid degradation

Member: L-2-hydroxyglutarate dehydrogenase, gene lhgO, UniProt A0A5Y6MCT2, EC 1.1.5.13
  (S)-2-hydroxyglutarate + a quinone = a quinol + 2-oxoglutarate [RHEA:58664]
  Cofactors: FAD
  Location: Cell inner membrane
  Evidence for the pathway: by sequence model
